Tenonitrozole (INN)
KEGG drug D07360
Also called: Atrican (TN)

[Properties]
* Formula: C8H5N3O3S2
* Exact mass: 254.9772
* Mol weight: 255.28

[Efficacy]
* Antiprotozoal

[Classification]
* Anatomical Therapeutic Chemical (ATC) classification > P ANTIPARASITIC PRODUCTS, INSECTICIDES AND REPELLENTS > P01 ANTIPROTOZOALS > P01A AGENTS AGAINST AMOEBIASIS AND OTHER PROTOZOAL DISEASES > P01AX Other agents against amoebiasis and other protozoal diseases > P01AX08 Tenonitrozole
* Antimicrobials > Antiparasitics > Agents against Amebiasis and other antiprotozoals > Others

[Comment]
* Nitrothiazole derivative
* ATC code: P01AX08

[Cross-references]
* CAS: 3810-35-3
* PubChem: 51091697
* LigandBox: D07360
* NIKKAJI: J32.517A
